Pdcd4: innate immunity interactions
Curated in InnateDB. Organism: Mus musculus.

Complex of 20 interactors (physical association). pull down, B cell, B-lymphoma cell line, PMID 21186367
Stat4 interacts with Pdcd4 (transcriptional regulation; Pdcd4 dna). chromatin immunoprecipitation array, CD4-positive helper T cell, PMID 19710469